Phosphate import ATP-binding protein pstB (pstB, PA5366); also called ABC phosphate transporter, Phosphate-transporting ATPase

Organism: Pseudomonas aeruginosa PAO1
Location: Cell inner membrane; Peripheral membrane protein
General function: Involved in nucleotide binding
Specific function: Part of the ABC transporter complex pstSACB involved in phosphate import. Responsible for energy coupling to the transport system

Reactions
Adenosine triphosphate + Water + phosphate(Out) => ADP + Inorganic phosphate + phosphate(In)

Metabolites
Adenosine triphosphate; ADP; Hydrogen ion; Inorganic phosphate; Phosphate; Water

Gene Ontology
Component: cell part; membrane
Function: adenyl nucleotide binding; adenyl ribonucleotide binding; anion transmembrane transporter activity; ATP binding; ATPase activity; binding; catalytic activity; hydrolase activity; hydrolase activity, acting on acid anhydrides; hydrolase activity, acting on acid anhydrides, in phosphorus-containing anhydrides; inorganic anion transmembrane transporter activity; inorganic phosphate transmembrane transporter activity; ion transmembrane transporter activity; nucleoside binding; nucleoside-triphosphatase activity; nucleotide binding; phosphate transmembrane transporter activity; phosphate transmembrane-transporting ATPase activity; purine nucleoside binding; pyrophosphatase activity; substrate-specific transmembrane transporter activity; transmembrane transporter activity; transporter activity
Process: anion transport; establishment of localization; inorganic anion transport; ion transport; phosphate transport; transport